Automatic matches of the figure's words to Homo sapiens gene names (unchecked): ADO, ATE1, UBR1, UBR2

Caption: A model describing the regulatory role of UBR1 and UBR2 in G-protein signaling pathways via mediating RGS protein degradation. In GPCRs (G-protein-coupled receptors), heterotrimeric G-proteins are dissociated into G〈 and G®© subunits by external ligands or signal mediators. Activated GTP-bound G〈 and G®© stimulate the downstream signaling pathway associated with cell growth and cardiovascular development. The proper regulation of GTP-Gα activity by GTPase-activating RGS proteins is vital in the GPCR-related signaling pathway. Among the RGS proteins, RGS4, RGS5, and RGS16 are cleaved by MetAP to expose a cysteine residue at the N-terminus. After which, these RGS proteins undergo oxidation, followed by arginylation (C* denotes the oxidized N-terminal Cysteine residue). Arginylated RGS proteins are recognized by UBR1 and UBR2 for ubiquitination and degradation. When the Arg/N-degron pathway is genetically inhibited, metabolically stabilized RGS proteins promote the hydrolysis of the GTP-bounded G〈 subunit, which leads to inactivation of the GPCR signaling pathway.
Paper: Signaling Pathways Regulated by UBR Box-Containing E3 Ligases. Jung Gi Kim, et al. Int J Mol Sci. 2021 Aug;22(15):8323. PMC8346999, F7
Pathway figure: Signaling Pathways Regulated by UBR Box-Containing E3 Ligases
